perillyl alcohol
Homo sapiens, Comparative Toxicogenomics Database, MeSH C032208

Perillyl alcohol results in increased expression of protein:
- RAP1A, RHOA, RHOB (PMID 12671036)
- CDKN1A, CDKN1B (PMID 17138864)
- BAK1 (PMID 12530055)

Perillyl alcohol results in decreased expression of protein:
- CCNA2, CCNB1, CDK2 (PMID 17138864)
- IVL (PMID 10769631)

Interactions in context:
- perillyl alcohol promotes the reaction [CDKN1A protein binds to and results in decreased activity of CDK2 protein] (PMID 17138864)
- perillyl alcohol promotes the reaction [CDKN1B protein binds to and results in decreased activity of CDK2 protein] (PMID 17138864)
- CDKN1A protein results in increased susceptibility to perillyl alcohol (PMID 17138864)
- CDKN1B protein results in increased susceptibility to perillyl alcohol (PMID 17138864)
- Mevalonic Acid affects the reaction [perillyl alcohol results in increased expression of RAP1A protein] (PMID 12671036)
- Mevalonic Acid affects the reaction [perillyl alcohol results in increased expression of RHOA protein] (PMID 12671036)
- Mevalonic Acid affects the reaction [perillyl alcohol results in increased expression of RHOB protein] (PMID 12671036)

Effects on cell and tissue processes:
- perillyl alcohol results in increased negative regulation of cell population proliferation, in Pancreas, Cell Line, Tumor (PMID 17138864, 9075204)
- perillyl alcohol results in increased negative regulation of mitotic cell cycle, in Pancreas, Cell Line, Tumor (PMID 17138864)
- perillyl alcohol results in increased positive regulation of apoptotic process, in Pancreas, Cell Line, Tumor (PMID 12530055)
